Causal activity model. Organism: Mus musculus.

1. activity of Vps13a [direct assay: PMID 34884823]
   occurs in: neuronal cell body [PMID 34884823]

2. activity of Vps13a [direct assay: PMID 34884823]
   occurs in: hippocampus [PMID 34884823]

3. activity of Vps13a [direct assay: PMID 34884823]
   occurs in: pons [PMID 34884823]

4. activity of Vps13a [direct assay: PMID 34884823]
   occurs in: neuron [PMID 34884823]

5. activity of Vps13a [direct assay: PMID 34884823]
   occurs in: cerebellum [PMID 34884823]

6. activity of Vps13a [direct assay: PMID 34884823]
   occurs in: basal ganglia [PMID 34884823]

7. activity of Vps13a [direct assay: PMID 34884823]
   occurs in: mitochondrion [PMID 34884823]

8. activity of Vps13a [direct assay: PMID 34884823]
   occurs in: endoplasmic reticulum [PMID 34884823]

9. activity of Vps13a [direct assay: PMID 34884823]
   occurs in: neuron projection [PMID 34884823]

10. activity of Vps13a [direct assay: PMID 34884823]
   occurs in: cholinergic neuron [PMID 34884823]

11. activity of Vps13a [direct assay: PMID 34884823]
   occurs in: GABAergic neuron [PMID 34884823]

12. activity of Vps13a [direct assay: PMID 34884823]
   occurs in: glutamatergic neuron [PMID 34884823]

Gene products: Vps13a

Model: Vps13a mouse PMID:34884823